# Notch2
Organism: Mus musculus
Protein name: Neurogenic locus notch homolog protein 2

Receptors in cell-cell communication lists:
1. Jag1 (Protein jagged-1): listed by Baccin 2020, OmniPath ligrecextra; most lists have ligand and receptor the other way round; membrane ligand; curators' verdict: correct; PMID 10551863, 10958687, 23965337
2. Jag2 (Protein jagged-2): listed by Baccin 2020, OmniPath ligrecextra; most lists have ligand and receptor the other way round; membrane ligand; curators' verdict: not expressed; PMID 16713569, 10958687
3. Dll1 (Delta-like protein 1): listed by Baccin 2020; most lists have ligand and receptor the other way round; membrane ligand; curators' verdict: correct; PMID 22390640
4. Dll4 (Delta-like protein 4): listed by Baccin 2020; most lists have ligand and receptor the other way round; membrane ligand; curators' verdict: correct; PMID 10837024